Insight into the emerging role of SARS-CoV-2 nonstructural and accessory proteins in modulation of multiple mechanisms of host innate defense
Insight into the emerging role of SARS-CoV-2 nonstructural and accessory proteins in modulation of multiple mechanisms of host innate defense. Abualgasim Elgaili Abdalla, et al. Bosn J Basic Med Sci. 2021 Oct;21(5):515-527. PMC8381213, F2

Mechanisms through which SARS-CoV-2 accessory proteins hijack the immune system. SARS-CoV-2 ORF6 can prevent type I IFN signaling pathway by blocking nuclear import system. ORF9c can also abrogate type I IFN response by downregulating several IFN pathway components. SARS-CoV-2 ORF3b, ORF6, and ORF8 can block the RIG-1 signaling-mediated expression of type I IFN, ISREs, and ISGs. ORF3b and ORF6 inhibit IRF3 translocation to the nucleus. SARS-CoV-2 ORF9c can promote the expression and translation of proinflammatory mediators, such as IL-6, MAPK, and NF-κB. SARS-CoV-2 ORF3b can enhance the apoptosis process through the activation of caspase-8. SARS-CoV-2 ORF8 and ORF9c can interfere with the antigenic presentation process through the downregulation of MHC class I expression.

Automatic matches of the figure's words to Homo sapiens gene names (unchecked): STAT2, IRF9, NUP98, MAVS, IRF3, FADD
Automatic matches of the figure's words to Mus musculus gene names (unchecked): Stat2, Irf9, Nup98, Mavs, Irf3, Fadd
